One subsystem of iIT341, a genome-scale metabolic model of Helicobacter pylori 26695: 1 reaction and 1 gene.

- (S)-2-Acetolactate + H+ + NADPH -> (R)-2,3-Dihydroxy-3-methylbutanoate + NADP+ in the cytosol. Ketol-acid reductoisomerase (2,3-dihydroxy-3-methylbutanoate) (EC 1.1.1.86, 1.1.1.383), encoded by HP0330.

Subsystem: Val Metabolism